NAD Metabolism in Methanosarcina acetivorans C2A
Subsystem of OptFlux repository model iVS941, a genome-scale metabolic model of Methanosarcina acetivorans C2A. It holds 1 reaction and 2 genes.
The model file names no subsystems; reactions are grouped by the subsystem or pathway that their identifiers have in BiGG, VMH, KEGG or MetaCyc, so a group may be only a fragment of its pathway.

- ATP + Deamino NAD + L Glutamine + H2O => AMP + L Glutamate + H + NAD+ + Diphosphate in the cytosol. NAD synthase glutamine hydrolysing (EC 6.3.5.1), encoded by nadE [MA1030] or nadE [MA3715] or MA_RS18420 [MA3526].

Genes: nadE, MA_RS18420